Pathway figure: Inhibition of the NFKB Signaling Pathway Alleviates Pyroptosis in Bladder Epithelial Cells and Neurogenic Bladder Fibrosis
Paper: Inhibition of the NF-κB Signaling Pathway Alleviates Pyroptosis in Bladder Epithelial Cells and Neurogenic Bladder Fibrosis. Jing Chen, et al. Int J Mol Sci. 2023 Jul;24(13). PMC10342524, F8
Text mining of the figure suggests these Homo sapiens genes: CORD1, CD40, ARHGEF7, ASCC1, H3P40, NFKBIA, RELA, SYT1, GORASP1, WNK1, IL1A, IL1B, GSDMD, NLRP3

Caption: Schematic diagram illustrating that the NF-κB signaling pathway inhibition rescued bladder epithelium pyroptosis and fibrosis in a neurogenic bladder
